D-alanine biosynthesis in Streptococcus agalactiae serotype Ia (strain ATCC 27591 / A909 / CDC SS700)

Class: Amino-acid biosynthesis

Sub-pathway: D-alanine from L-alanine
Step 1 of 1: Alanine racemase, gene alr (SAK_1696), UniProt Q3JZK5, EC 5.1.1.1
  L-alanine = D-alanine [RHEA:20249]
  Cofactors: pyridoxal 5'-phosphate
  Evidence for the pathway: by sequence model
